Curated chemical-gene interactions, Comparative Toxicogenomics Database
Organism: organism not stated

Interactions in context:
- the compound inhibits the reaction [Arsenic binds to PML protein] (PMID 20609355)

Effects on cell and tissue processes:
- the compound promotes the reaction [Hemin results in increased membrane lipid catabolic process], in Erythrocytes, Cell Membrane (PMID 9269580)

Compound: Sulfhydryl Compounds (MeSH D013438)
